ADPRH (ADP-ribosylarginine hydrolase)
Signalling relations curated in SPIKE. Organism: Homo sapiens.

- Interacts with: H1-1 [PMID 19895577]